Gbp6 (MGI:MGI:2140937)
GO-CAM causal activity model. Organism: Mus musculus.

Annotated activities:
- Gbp6 acts causally upstream of or within adhesion of symbiont to host [direct assay: PMID 18025219]
- Gbp6 acts causally upstream of or within cellular response to interferon-beta [direct assay: PMID 19158679]
- Gbp6 acts causally upstream of or within defense response to protozoan [direct assay: PMID 18025219]
- Gbp6 acts causally upstream of or within cellular response to lipopolysaccharide [direct assay: PMID 18025219]
- Gbp6 acts causally upstream of or within cellular response to type II interferon [direct assay: PMID 18025219]
- Gbp6 acts causally upstream of or within response to bacterium [expression pattern: PMID 23012479]
- Gbp6 acts causally upstream of or within defense response to Gram-positive bacterium [direct assay: PMID 18025219]
Other statements:
- Gbp6 (located in cytoplasmic vesicle) [direct assay: PMID 18025219]
- Gbp6 (located in symbiont-containing vacuole membrane) [direct assay: PMID 18025219]